microRNA: hsa-miR-5699-3p
Species: Mus musculus
Database: miRTarBase
Content: experimentally tested microRNA to target interactions; genes are those of the organism named

Weak evidence from HITS-CLIP聽, PMID 24038734 (2):
- Fam216a (family with sequence similarity 216, member A)
- Zfp703 (zinc finger protein 703)
